Therapeutic Use of the Rosemary Diterpene Carnosic Acid for Alzheimer’s Disease, Parkinson’s Disease, and Long-COVID through NRF2 Activation to Counteract the NLRP3 Inflammasome
Potential Therapeutic Use of the Rosemary Diterpene Carnosic Acid for Alzheimer’s Disease, Parkinson’s Disease, and Long-COVID through NRF2 Activation to Counteract the NLRP3 Inflammasome. Takumi Satoh, et al. Antioxidants (Basel). 2022 Jan;11(1):124. PMC8772720, F5

Schema of immune-related events in COVID-19. (A) Positive feedback loop of events in COVID-19. SARS-CoV-2 induces complicated manifestations due to three types of stress: Cytokine storm, oxidative stress, and ER stress, each of which stimulates the others [,]. (B) NRF2 activators to interrupt the positive feedback loop [,]. NRF2 activators can stimulate the KEAP1/NRF2 pathway and induce p62 and the reduced form of glutathione (GSH), important regulators of ER and oxidative stress [,]. NRF2 activators also suppress the NLRP3 inflammasome, a potential contributor to cytokine storm in COVID-19 [,].

Text mining of the figure suggests these Homo sapiens genes: LINC00689, GTF2H1, SQSTM1, KHDRBS1, NUP62, DCTN4, GABPA, NFE2L2, NLRP3
